superpathway of phospholipid biosynthesis

Organism: Saccharomyces cerevisiae S288C
Source: YeastPathways SGD 22.5

Reaction steps:
[phospholipid biosynthesis II (Kennedy pathway)]
1. ethanolamine + ATP => H+ + O-phosphoethanolamine + ADP (EC 2.7.1.82; ETHANOLAMINE-KINASE-RXN)
   enzyme: bifunctional choline kinase/ethanolamine kinase, encoded by CKI1 (YLR133W)
   enzyme: ethanolamine kinase, encoded by EKI1 (YDR147W)
2. H+ + O-phosphoethanolamine + CTP => CDP-ethanolamine + diphosphate (EC 2.7.7.14; 2.7.7.14-RXN)
   enzyme: phosphoethanolamine cytidyltransferase, encoded by ECT1 (YGR007W); evidence: PMID 8982874, 16807089
3. a 1,2-diacyl-sn-glycerol + CDP-ethanolamine => a phosphatidylethanolamine + CMP + H+ (EC 2.7.8.1; ETHANOLAMINEPHOSPHOTRANSFERASE-RXN)
   enzyme: ethanolaminephosphotransferase, encoded by EPT1 (YHR123W)
[phosphatidylethanolamine biosynthesis I]
4. a CDP-diacylglycerol + L-serine => CMP + a phosphatidylserine + H+ (EC 2.7.8.8; PHOSPHASERSYN-RXN)
   enzyme: phosphatidylserine synthase, encoded by CHO1 (YER026C)
5. a phosphatidylserine + H+ => a phosphatidylethanolamine + CO2 (EC 4.1.1.65; PHOSPHASERDECARB-RXN)
   enzyme: phosphatidylserine decarboxylase, encoded by PSD1 (YNL169C), PSD2 (YGR170W)
[phospholipid biosynthesis]
6. a CDP-diacylglycerol + sn-glycerol 3-phosphate => CMP + a phosphatidylglycerophosphate + H+ (EC 2.7.8.5; PHOSPHAGLYPSYN-RXN)
   enzyme: CDP-diacylglycerol--glycerol-3-phosphate 3-phosphatidyltransferase, encoded by PGS1 (YCL004W)
   follows step 4
7. a phosphatidylglycerophosphate + H2O => a phosphatidylglycerol + phosphate (EC 3.1.3.27; PGPPHOSPHA-RXN)
   enzyme: phosphatidylglycerophosphatase, encoded by GEP4 (YHR100C)
8. 2 phosphatidylglycerol => a cardiolipin + glycerol (EC 2.7.8.41; CARDIOLIPSYN-RXN)
   enzyme: cardiolipin synthase, encoded by CRD1 (YDL142C)
9. S-adenosyl-L-methionine + a phosphatidylethanolamine => a phosphatidyl-N-methylethanolamine + S-adenosyl-L-homocysteine + H+ (EC 2.1.1.17; 2.1.1.17-RXN)
   enzyme: phosphatidylethanolamine N-methyltransferase, encoded by CHO2 (YGR157W); inhibited by cholate, S-adenosyl-L-homocysteine, p-chloromercuriphenylsulfonate, Triton X-100, Hg2+, octyl β-D-glucopyranoside; Km S-adenosyl-L-methionine 110 µM, a phosphatidylethanolamine 57 µM; evidence: experimental, PMID 2684666, 3066687, 15258140, 2445736, 2198947. Note: Enzyme activity was assayed in microsomal preparations of an OPI3 null mutant. S-adenosyl-L-homocysteine was a competitive inhibitor with respect to S-adenosyl-L-methionine and a noncompetitive inhibitor with respect to phospholipid substrate [PMID 2198947].
   follows step 5
10. S-adenosyl-L-methionine + a phosphatidyl-N-methylethanolamine => a phosphatidyl-N-dimethylethanolamine + H+ + S-adenosyl-L-homocysteine (EC 2.1.1.71; 2.1.1.71-RXN)
   enzyme: phosphatidyl-N-methylethanolamine N-methyltransferase, encoded by OPI3 (YJR073C); cofactors: Ca2+, Mg2+; inhibited by Triton X-100, Hg2+, S-adenosyl-L-homocysteine, octyl β-D-glucopyranoside, cholate, p-chloromercuriphenylsulfonate; Km S-adenosyl-L-methionine 54 µM, a phosphatidyl-N-methylethanolamine 380 µM; evidence: experimental, PMID 2670666, 2684666, 15258140, 2445736, 2198947. Note: Enzyme activity was assayed in microsomal preparations of a CHO2 null mutant. Mn2+ or Co2+ did not serve as cofactors. S-adenosyl-L-homocysteine was a competitive inhibitor with respect to S-adenosyl-L-methionine and a noncompetitive inhibitor with respect to phospholipid substrate [PMID 2198947].
11. reaction without a stored equation (RXN3O-349)
12. S-adenosyl-L-methionine + a phosphatidyl-N-dimethylethanolamine => a phosphatidylcholine + S-adenosyl-L-homocysteine + H+ (EC 2.1.1.71; RXN4FS-2)
   enzyme: phosphatidyl-N-dimethylethanolamine N-methyltransferase, encoded by OPI3 (YJR073C); Km S-adenosyl-L-methionine 59 µM, a phosphatidyl-N-dimethylethanolamine 180 µM; evidence: experimental, PMID 2670666, 2684666, 15258140, 2445736, 2198947. Note: Enzyme activity was assayed in microsomal preparations of a CHO2 null mutant [PMID 2198947].
   follows step 10
[phosphatidylcholine biosynthesis I]
13. choline + ATP => H+ + phosphocholine + ADP (EC 2.7.1.32; CHOLINE-KINASE-RXN)
   enzyme: bifunctional choline kinase/ethanolamine kinase, encoded by EKI1 (YDR147W)
   enzyme: choline kinase, encoded by CKI1 (YLR133W); cofactors: Mg2+; inhibited by ADP, Hg2+, Cu2+; Km ATP 90 µM, choline 270 µM; evidence: experimental, PMID 9506987. Note: Activity was absolutely dependent on Mg2+ and Mn2+ Co2+ and Ca2+ could not substitute. Activity was labile above 30 °C. The reaction was reversible in vitro, with the reverse direction favored. The activity showed saturation kinetics with respect to choline, but positive cooperative kinetics with respect to ATP. Kinetic analysis indicated that the enzyme utilizes a sequential Bi Bi reaction mechanism. ethanolamine was a poor substrate and a poor inhibitor of enzyme activity. Inhibition of activity by ADP was shown to occur by a complex mechanism with respect to ATP and choline. It was suggested that regulation by ATP and ADP may be physiologically relevant [PMID 9506987].
14. H+ + phosphocholine + CTP => CDP-choline + diphosphate (EC 2.7.7.15; 2.7.7.15-RXN)
   enzyme: choline-phosphate cytidylyltransferase, encoded by PCT1 (YGR202C); Km CTP 1420 µM, phosphocholine 800 µM; kcat phosphocholine 31.3 /s; evidence: experimental, PMID 11162399. Note: The purified, delipidated enzyme was activated by lipid vesicles containing a 1:1 molar ratio of phosphatidylcholine:oleate. The kinetic parameters shown here are for lipid-activated enzyme. Lipid activation resulted in an increase in the Kcat value [PMID 11162399].
15. a 1,2-diacyl-sn-glycerol + CDP-choline => a phosphatidylcholine + CMP + H+ (EC 2.7.8.2; RXN-5781)
   enzyme: diacylglycerol cholinephosphotransferase, encoded by EPT1 (YHR123W)
   enzyme: diacylglycerol cholinephosphotransferase, encoded by CPT1 (YNL130C); cofactors: a phospholipid; activated by Mg2+; inhibited by decylglucoside, CMP, octyl β-D-glucopyranoside; Km CDP-choline 110 µM; evidence: experimental, PMID 1847919. Note: The activity of this enzyme was studied in membrane preparations using a mixed micellar assay containing enzyme, detergent (Triton X-100) and lipid substrate. Phospholipid and divalent metal ions were absolutely required as cofactors. The enzyme was relatively specific for CDP-choline and CDP-N-dimethylethanolamine as substrates. 1,2-dioctanoylglycerol was not a substrate. a ceramide was not a substrate when used in combination with CDP-choline [PMID 1847919].
[phosphatidylinositol biosynthesis]
16. a CDP-diacylglycerol + myo-inositol => a 1-phosphatidyl-1D-myo-inositol + CMP + H+ (EC 2.7.8.11; 2.7.8.11-RXN)
   enzyme: phosphatidylinositol synthase, encoded by PIS1 (YPR113W); evidence: experimental, PMID 3031032

Genes (15): CKI1, EKI1, ECT1, EPT1, CHO1, PSD1, PSD2, PGS1, GEP4, CRD1, CHO2, OPI3, PCT1, CPT1, PIS1

Identifier: PWY3O-2
Pathway class: Phospholipid Biosynthesis
Sub-pathways: phosphatidylcholine biosynthesis I; phosphatidylinositol biosynthesis; phospholipid biosynthesis II (Kennedy pathway); phospholipid biosynthesis
Linked pathways: a 1-phosphatidyl-1D-myo-inositol -> phosphatidylinositol phosphate biosynthesis; gibberellin A51 -> phosphatidylinositol phosphate biosynthesis; myo-inositol -> myo-inositol biosynthesis; a CDP-diacylglycerol -> CDP-diacylglycerol biosynthesis
References: PMID 16807089, 9885152, 24520995, 24866973

Summary:
Phospholipids are amphipathic molecules that consist of a glycerol backbone esterified to a phosphate group and two fatty acids. As a primary structural element of biological membranes, phospholipids play important roles in cell morphology and organelle function. The major phospholipids found in total cell extracts from S. cerevisiae are phosphatidylcholine (PC), phosphatidylethanolamine (PE), phosphatidylinositol (PI), and phosphatidylserine (PS); however, the phospholipid composition of yeast changes according to the carbon source used for growth.

All major phospholipid classes in S. cerevisiae may trace their synthesis to a common precursor: cytidine diphosphate diacylglycerol (CDP-DAG). CDP-DAG is synthesized in a reaction catalyzed by CDP-DAG synthase, which converts phosphatidic acid (PA) to CDP-DAG using cytidine triphosphate (CTP) as the CDP donor. There are two distinct CDP-DAG synthases in S. cerevisiae: Cds1p, localized in the endoplasmic reticulum (ER), and Tam41p, localized in the mitochondrial matrix. In the ER, CDP-DAG generated by Cds1p can be converted to phosphatidylinositol (PI) or phosphatidylserine (PS) via PI synthase (Pis1p) or PS synthase (Cho1p), respectively. In the mitochondrion, CDP-DAG generated by Tam41p can be sequentially converted to phosphatidylglycerol (PG), which can be further converted to cardiolipin. Synthesis of PI, PG, and cardiolipin occurs through similar mechanisms in mammalian cells; however, unlike yeast, mammals primarily synthesize PS from other phospholipids and not from CDP-DAG.

PS generated via Pis1p may undergo further processing in the mitochondria, where the enzyme PS decarboxylase (Psd1p) can convert it to phosphatidylethanolamine (PE). This represents the major route of PE synthesis in S. cerevisiae. The second route occurs via the CDP-ethanolamine branch of the Kennedy pathway. This pathway consists of three steps: 1) phosphorylation of ethanolamine to phosphoethanolamine by ethanolamine kinase (Eki1p) or choline kinase (Cki1p), 2) activation of phosphoethanolamine to CDP-ethanolamine by phosphoethanolamine cytidylyltransferase (Ect1p), and 3) transfer of a phosphoethanolamine moiety from CDP-ethanolamine to diacylglycerol by 1,2-diacylglycerol ethanolaminephosphotransferase (Ept1p). The other branch of the Kennedy pathway, the CDP-choline pathway, incorporates choline into phosphatidylcholine (PC) in three analogous steps. PC may also be synthesized from PE when the latter molecule undergoes three successive methylations by Cho2p and Opi3p.

References: [PMID 9885152][PMID 24520995][PMID 24866973]
